Ortholog: Straboviridae neck protein Gp14
KEGG ortholog K26767
Symbol: gp14

Pathways
Virion - Bacteriophages T4 and T7 (map03259)

Functional classification
KEGG Orthology (KO) > Brite Hierarchies > Viral protein families > Viral proteins
Viral proteins > dsDNA viruses (phages) > Escherichia phage

References
Selivanov NA et al. Nucleotide sequences of bacteriophage T4 genes 13, 14 and 15. Nucleic Acids Res 17:3583 (1989) PMID:2657662
Akhter T et al. The neck of bacteriophage T4 is a ring-like structure formed by a hetero-oligomer of gp13 and gp14. Biochim Biophys Acta 1774:1036-43 (2007) doi:10.1016/j.bbapap.2007.05.011
